Phosphatidylinositol:ceramide inositolphosphotransferase (gene IPCS, UniProt E9AFX2, HMDBP12099); also called LmjIPCS, Inositol-phosphorylceramide synthase, Sphingolipid synthase, IPC synthase

Organism: Leishmania major
EC: 2.7.8.-
Specific function: Bidirectional lipid inositolphosphotransferase capable of converting phosphatidylinositol (PI) and ceramide to inositol-phosphorylceramide (IPC) and diacylglycerol (DAG) and vice versa. Direction is dependent on the relative concentrations of DAG and ceramide as phosphoinositol acceptors. Essential for viability of the pathogenic bloodstream stage of this human protozoan parasite and, consequently, can be considered as potential drug target.
Domains: PAP2_C (PF14360)

Pathways:
sphingolipid metabolism

Associated metabolites:
Diacylglycerol

Gene Ontology:
Biological process: ethanolamine biosynthetic process; ceramide biosynthetic process
Cellular component: Golgi apparatus; integral to Golgi membrane; ciliary pocket; integral to endoplasmic reticulum membrane; endosome; integral to plasma membrane
Molecular function: kinase activity; ceramide cholinephosphotransferase activity; sphingomyelin synthase activity

References:
PMID 20457606, PMID 18699867, PMID 16020728